MNXR132032: D-arabitol-phosphate dehydrogenase

Reaction: NADH + D-xylulose 5-phosphate + H(+) = xylitol 5-phosphate + NAD(+)
Mass and charge balanced.
Compounds:
- NADH (MNXM10; chebi:57945), C21H27N7O14P2, charge -2, SMILES NC(=O)C1=CN([C@@H]2O[C@H](COP(=O)([O-])OP(=O)([O-])OC[C@H]3O[C@@H](N4C=NC5=C4N=CN=C5N)[C@H](O)[C@@H]3O)[C@@H](O)[C@H]2O)C=CC1
- D-xylulose 5-phosphate (MNXM186; chebi:57737), C5H9O8P, charge -2, SMILES O=C(CO)[C@@H](O)[C@H](O)COP(=O)([O-])[O-]
- H(+) (MNXM1; mnx:PROTON), H, charge 1, SMILES [H+]
- xylitol 5-phosphate (MNXM4134; chebi:370252), C5H11O8P, charge -2, SMILES O=P([O-])([O-])OC[C@@H](O)[C@H](O)[C@@H](O)CO
- NAD(+) (MNXM8; chebi:57540), C21H26N7O14P2, charge -1, SMILES NC(=O)C1=CC=C[N+]([C@@H]2O[C@H](COP(=O)([O-])OP(=O)([O-])OC[C@H]3O[C@@H](N4C=NC5=C4N=CN=C5N)[C@H](O)[C@@H]3O)[C@@H](O)[C@H]2O)=C1
EC numbers: 1.1.1; 1.1.1.301 (D-arabitol-phosphate dehydrogenase)

The same reaction in each source database:
- MetaCyc RXN-23378: xylitol 5-phosphate + NAD+ <=> D-xylulose 5-phosphate + NADH + H+
- SABIO-RK 13420: NAD+ + Xylitol 5-phosphate = NADH + H+ + D-Xylulose 5-phosphate
